Organism: Homo sapiens
Source: DisGeNet, disease

Members (5):
1. BUB1, BUB1B, BUB3, CEP57, TRIP13

Category: MOSAIC VARIEGATED ANEUPLOIDY SYNDROME